AMP biosynthesis via de novo pathway in Staphylococcus aureus (strain bovine RF122 / ET3-1)

Class: Purine metabolism

Sub-pathway: AMP from IMP
Step 2 of 2: Adenylosuccinate lyase, gene purB (SAB1843c), UniProt Q2YU66, EC 4.3.2.2
  N(6)-(1,2-dicarboxyethyl)-AMP => fumarate + AMP [RHEA:16853]
  (2S)-2-[5-amino-1-(5-phospho-beta-D-ribosyl)imidazole-4-carboxamido]succinate => 5-amino-1-(5-phospho-beta-D-ribosyl)imidazole-4-carboxamide + fumarate [RHEA:23920]
  Function: Catalyzes two reactions in de novo purine nucleotide biosynthesis. Catalyzes the breakdown of 5-aminoimidazole- (N-succinylocarboxamide) ribotide (SAICAR or 2-[5-amino-1-(5-phospho-beta-D-ribosyl)imidazole-4-carboxamido]succinate) to 5-aminoimidazole-4-carboxamide ribotide (AICAR or 5-amino-1-(5-phospho-beta-D-ribosyl)imidazole-4-carboxamide) and fumarate, and of adenylosuccinate (ADS or N(6)-(1,2-dicarboxyethyl)-AMP) to adenosine monophosphate (AMP) and fumarate.
